Relations of Homo sapiens ATP1A4 in Comparative Toxicogenomics Database, through Pathway Commons
This database curates links between chemicals and genes. Its gene-to-gene pairs are inferred by rule, often only because both genes are linked to the same chemical, so the cited papers may not show a direct effect.

ATP1A4 is affected by Aflatoxin B2 alpha [PMID 30157460]; CGP 52608 [PMID 28238834]; aristolochic acid A [PMID 33212167]; benzo[a]pyrene [PMID 27901495, 30157460]; bis(2-ethylhexyl) phthalate [PMID 31163220]; disodium selenite [PMID 18175754]; fonofos [PMID 22847954]; methotrexate [PMID 24449571]; parathion [PMID 22847954]; sodium arsenite [PMID 21925251, 34032870, 37682722]; terbufos [PMID 22847954].
ATP1A4 is in a complex with RORA.